Reactions with no subsystem in Graphocephala coccinea (part 4 of 4)
Subsystem of Ankrah2018 - The cost of metabolic interactions in symbioses between insects and bacteria with reduced genomes sharpshooter symbiosis (BioModels MODEL1806250004), a genome-scale metabolic model of Graphocephala coccinea. It holds 673 reactions.

477. Gamma glutamyltransferase
   H2O + Reduced glutathione => L-Glutamate + Cys-Gly  (graphocephala)

478. L-alanine transaminase
   L-Glutamate + Pyruvate <=> L-Alanine + 2-Oxoglutarate  (graphocephala)

479. ornithine transaminase
   L-Glutamate + L-Glutamate 5-semialdehyde <=> 2-Oxoglutarate + Ornithine  (graphocephala)

480. aspartate transaminase
   L-Glutamate + Oxaloacetate <=> 2-Oxoglutarate + L-Aspartate  (graphocephala)

481. glutamate synthase (NADPH)
   H+ + L-Glutamine + 2-Oxoglutarate + NADPH => 2 L-Glutamate + NADP+  (graphocephala)

482. glutamate 5-kinase
   L-Glutamate + ATP => ADP + L-Glutamate 5-phosphate  (graphocephala)

483. glutamate-5-semialdehyde dehydrogenase
   H+ + L-Glutamate 5-phosphate + NADPH => Phosphate + NADP+ + L-Glutamate 5-semialdehyde  (graphocephala)

484. Glutamate semialdehyde conversion
   H+ + H2O + 1-Pyrroline-5-carboxylate <=> L-Glutamate 5-semialdehyde  (graphocephala)

485. Glutamate 5 semialdehyde dehydrogenase
   2 H+ + L-Glutamate + NADH <=> H2O + NAD+ + L-Glutamate 5-semialdehyde  (graphocephala)

486. glutamate dehydrogenase [NAD(P)+]
   H2O + L-Glutamate + NADP+ => H+ + Ammonium + 2-Oxoglutarate + NADPH  (graphocephala)

487. isocitrate dehydrogenase (NADP)
   NADP+ + Isocitrate <=> CO2 + 2-Oxoglutarate + NADPH  (graphocephala)

488. 2-Oxogluterate dehydrogenase
   NAD+ + CoA + 2-Oxoglutarate => CO2 + NADH + Succinyl-CoA  (graphocephala)

489. 5-aminolevulinate synthase
   H+ + Glycine + Succinyl-CoA => CO2 + CoA + 5-Amino-4-oxopentanoate  (graphocephala)

490. porphobilinogen synthase
   2 5-Amino-4-oxopentanoate => H+ + 2 H2O + Porphobilinogen  (graphocephala)

491. porphobilinogen deaminase
   H2O + 4 Porphobilinogen <=> 4 Ammonium + Hydroxymethylbilane  (graphocephala)

492. uroporphyrinogen-III synthase
   Hydroxymethylbilane => H2O + Uroporphyrinogen III  (graphocephala)

493. uroporphyrinogen decarboxylase (uroporphyrinogen III)
   4 H+ + Uroporphyrinogen III => 4 CO2 + Coproporphyrinogen III  (graphocephala)

494. Oxygen Independent coproporphyrinogen-III oxidase
   2 S-Adenosyl-L-methionine + Coproporphyrinogen III => 2 CO2 + 2 L-Methionine + 2 5-Deoxyadenosine + Protoporphyrinogen IX  (graphocephala)

495. methionine adenosyltransferase
   H2O + L-Methionine + ATP => Phosphate + S-Adenosyl-L-methionine + Diphosphate  (graphocephala)

496. homocysteine S-methyltransferase
   S-Adenosyl-L-methionine + L-Homocysteine => H+ + L-Methionine + S-Adenosyl-L-homocysteine  (graphocephala)

497. adenosylhomocysteinase
   H2O + S-Adenosyl-L-homocysteine => L-Homocysteine + Adenosine  (graphocephala)

498. adenosine kinase
   ATP + Adenosine <=> H+ + ADP + AMP  (graphocephala)

499. Cystathionine beta synthase
   L-Serine + L-Homocysteine => H2O + L-Cystathionine  (graphocephala)

500. Biomass objective function
   27.2478 H2O + 0.464617 L-Alanine + 0.293217 L-Asparagine + 0.119499 L-Cysteine + 0.410817 L-Glutamate + 0.258301 L-Glutamine + 0.423058 Glycine + 0.313336 L-Proline + 0.441316 L-Serine + 0.221805 L-Tyrosine + 0.150856 L-Histidine + 0.140731 L-Methionine + 5e-05 NAD+ + 5e-05 NADP+ + 5e-05 CoA + 5e-05 Thiamine diphosphate + 0.299929 L-Arginine + 0.338576 L-Isoleucine + 0.523514 L-Leucine + 0.450155 L-Lysine + 0.243819 L-Phenylalanine + 0.353617 L-Threonine + 0.068657 L-Tryptophan + 0.454123 L-Valine + 5e-05 FAD + 5e-05 Riboflavin + 5e-05 Pyridoxal 5-phosphate + 5e-05 Biotin + 27.2478 ATP + 5e-05 NADPH + 5e-05 NADH + 0.357909 L-Aspartate + 5e-05 5,6,7,8-Tetrahydrofolate + 5e-05 Reduced glutathione + 5e-05 Heme O + 5e-05 Reduced FMN => 27.2478 H+ + 27.2478 Phosphate + 27.2478 ADP  (graphocephala)

501. protoporphyrinogen oxidase (aerobic)
   1.5 O2 + Protoporphyrinogen IX => 3 H2O + Protoporphyrin  (graphocephala)

502. Ferrochelatase
   Fe2+ + Protoporphyrin => 2 H+ + Protoheme  (graphocephala)

503. Heme O synthase
   H2O + Protoheme + Farnesyl diphosphate => Diphosphate + Heme O  (graphocephala)

504. Heme A synthase
   H2O + Heme O => 2 H+ + Heme A  (graphocephala)

505. succinyl-CoA ligase (GDP-forming)
   GTP + CoA + Succinate <=> Phosphate + GDP + Succinyl-CoA  (graphocephala)

506. succinyl-CoA ligase (ADP-forming)
   CoA + Succinate + ATP <=> Phosphate + ADP + Succinyl-CoA  (graphocephala)

507. glutamate dehydrogenase
   H2O + L-Glutamate + NAD+ => H+ + Ammonium + 2-Oxoglutarate + NADH  (graphocephala)

508. glutamine synthetase
   Ammonium + L-Glutamate + ATP => H+ + Phosphate + L-Glutamine + ADP  (graphocephala)

509. asparagine synthase (glutamine-hydrolysing)
   H2O + L-Glutamine + ATP + L-Aspartate => H+ + L-Asparagine + L-Glutamate + AMP + Diphosphate  (graphocephala)

510. L-asparaginase
   H2O + L-Asparagine => Ammonium + L-Aspartate  (graphocephala)

511. L-aspartate oxidase
   O2 + H2O + L-Aspartate => Ammonium + Oxaloacetate + Hydrogen peroxide  (graphocephala)

512. phosphoenolpyruvate carboxykinase (GTP)
   GTP + Oxaloacetate => CO2 + Phosphoenolpyruvate + GDP  (graphocephala)

513. enolase
   D-Glycerate 2-phosphate <=> H2O + Phosphoenolpyruvate  (graphocephala)

514. pyruvate kinase
   H+ + ADP + Phosphoenolpyruvate <=> ATP + Pyruvate  (graphocephala)

515. threonine ammonia-lyase (serine)
   Ammonium + Pyruvate => L-Serine  (graphocephala)

516. glycine hydroxymethyltransferase, reversible
   L-Serine + 5,6,7,8-Tetrahydrofolate <=> H2O + Glycine + 5,10-Methylenetetrahydrofolate  (graphocephala)

517. Glycine Cleavage System
   Glycine + NAD+ + 5,6,7,8-Tetrahydrofolate <=> Ammonium + CO2 + NADH + 5,10-Methylenetetrahydrofolate  (graphocephala)

518. methylenetetrahydrofolate dehydrogenase (NADP)
   NADP+ + 5,10-Methylenetetrahydrofolate <=> NADPH + 5,10-Methenyltetrahydrofolate  (graphocephala)

519. methenyltetrahydrofolate cyclohydrolase
   H2O + 5,10-Methenyltetrahydrofolate <=> H+ + 10-Formyltetrahydrofolate  (graphocephala)

520. 10-formyltetrahydrofolate:NADP+ oxidoreductase
   H2O + NADP+ + 10-Formyltetrahydrofolate => H+ + CO2 + NADPH + 5,6,7,8-Tetrahydrofolate  (graphocephala)

521. Dihydrofolate reductase (NADP+)
   H+ + NADPH + 7,8-Dihydrofolate <=> NADP+ + 5,6,7,8-Tetrahydrofolate  (graphocephala)

522. Formate--tetrahydrofolate ligase
   Formate + ATP + 5,6,7,8-Tetrahydrofolate => Phosphate + ADP + 10-Formyltetrahydrofolate  (graphocephala)

523. phosphoribosylglycinamide formyltransferase, cytosol
   10-Formyltetrahydrofolate + N1-(5-Phospho-D-ribosyl)glycinamide <=> H+ + 5,6,7,8-Tetrahydrofolate + N2-Formyl-N1-(5-phospho-D-ribosyl)glycinamide  (graphocephala)

524. phosphoribosylformylglycinamidine synthase
   H2O + L-Glutamine + ATP + N2-Formyl-N1-(5-phospho-D-ribosyl)glycinamide => H+ + Phosphate + L-Glutamate + ADP + 2-(Formamido)-N1-(5-phospho-D-ribosyl)acetamidine  (graphocephala)

525. phosphoribosylformylglycinamidine cyclo-ligase
   ATP + 2-(Formamido)-N1-(5-phospho-D-ribosyl)acetamidine => 2 H+ + Phosphate + ADP + 5-amino-1-(5-phospho-D-ribosyl)imidazole  (graphocephala)

526. phosphoribosylaminoimidazole carboxylase, cytosol
   CO2 + 5-amino-1-(5-phospho-D-ribosyl)imidazole <=> H+ + 5-amino-1-(5-phospho-D-ribosyl)imidazole-4-carboxylate  (graphocephala)

527. phosphoribosylaminoimidazolesuccinocarboxamide synthase, cytosol
   ATP + L-Aspartate + 5-amino-1-(5-phospho-D-ribosyl)imidazole-4-carboxylate => H+ + Phosphate + ADP + (S)-2-[5-Amino-1-(5-phospho-D-ribosyl)imidazole-4-carboxamido]succinate  (graphocephala)

528. 1-(5'-Phosphoribosyl)-5-amino-4-(N-succinocarboxamide)-imidazole AMP-lyase
   (S)-2-[5-Amino-1-(5-phospho-D-ribosyl)imidazole-4-carboxamido]succinate <=> Fumarate + 5-Amino-1-(5-Phospho-D-ribosyl)imidazole-4-carboxamide  (graphocephala)

529. phosphoribosylaminoimidazolecarboxamide formyltransferase
   10-Formyltetrahydrofolate + 5-Amino-1-(5-Phospho-D-ribosyl)imidazole-4-carboxamide <=> 5,6,7,8-Tetrahydrofolate + 5-Formamido-1-(5-phospho-D-ribosyl)imidazole-4-carboxamide  (graphocephala)

530. IMP cyclohydrolase
   5-Formamido-1-(5-phospho-D-ribosyl)imidazole-4-carboxamide <=> H2O + IMP  (graphocephala)

531. IMP dehydrogenase
   H2O + NAD+ + IMP => H+ + NADH + Xanthosine 5-phosphate  (graphocephala)

532. GMP synthase
   Ammonium + ATP + Xanthosine 5-phosphate => 2 H+ + AMP + Diphosphate + GMP  (graphocephala)

533. Guanylate kinase (GMP:ATP)
   ATP + GMP => ADP + GDP  (graphocephala)

534. GMP synthase (glutamine-hydrolysing), cytosol
   H2O + L-Glutamine + ATP + Xanthosine 5-phosphate => 2 H+ + L-Glutamate + AMP + Diphosphate + GMP  (graphocephala)

535. phosphoserine transaminase
   L-Glutamate + 3-Phosphohydroxypyruvate => O-Phospho-L-serine + 2-Oxoglutarate  (graphocephala)

536. phosphoserine phosphatase (L-serine)
   H2O + O-Phospho-L-serine => Phosphate + L-Serine  (graphocephala)

537. dihydrofolate synthase/Folylpolyglutamate synthase
   L-Glutamate + ATP + Dihydropteroate => H+ + Phosphate + ADP + 7,8-Dihydrofolate  (graphocephala)

538. Folate reductase
   NADP+ + 7,8-Dihydrofolate => H+ + NADPH + Folate  (graphocephala)

539. 5,6,7,8-Tetrahydrofolate:NADP+ oxidoreductase
   2 H+ + 2 NADPH + Folate => 2 NADP+ + 5,6,7,8-Tetrahydrofolate  (graphocephala)

540. Glutamyl-tRNA synthetase
   L-Glutamate + ATP + tRNA (Glu) => AMP + Diphosphate + L-Glutamyl-tRNA(Glu)  (graphocephala)

541. adenylosuccinate synthase
   GTP + L-Aspartate + IMP => 2 H+ + Phosphate + GDP + N6-(1,2-Dicarboxyethyl)-AMP  (graphocephala)

542. N6-(1,2-dicarboxyethyl)AMP AMP-lyase (fumarate-forming)
   N6-(1,2-Dicarboxyethyl)-AMP => Fumarate + AMP  (graphocephala)

543. fumarase
   H2O + Fumarate <=> L-Malate  (graphocephala)

544. Malate dehydrogenase
   L-Malate + NAD+ <=> H+ + Oxaloacetate + NADH  (graphocephala)

545. Pyruvate carboxylase
   Bicarbonate + ATP + Pyruvate <=> H+ + Phosphate + ADP + Oxaloacetate  (graphocephala)

546. citrate synthase
   H2O + Oxaloacetate + Acetyl-CoA => H+ + CoA + Citrate  (graphocephala)

547. aconitase (half-reaction A, Citrate hydro-lyase)
   Citrate <=> H2O + cis-Aconitate  (graphocephala)

548. aconitase (half-reaction B, Isocitrate hydro-lyase)
   H2O + cis-Aconitate <=> Isocitrate  (graphocephala)

549. isocitrate dehydrogenase (NAD)
   NAD+ + Isocitrate => CO2 + 2-Oxoglutarate + NADH  (graphocephala)

550. thymidylate synthase
   5,10-Methylenetetrahydrofolate + dUMP => 7,8-Dihydrofolate + dTMP  (graphocephala)

551. dTMP kinase
   ATP + dTMP <=> ADP + dTDP  (graphocephala)

552. Nucleoside-diphosphate kinase (ATP:dTDP)
   ATP + dTDP => dTTP + ADP  (graphocephala)

553. phosphoribosylamine---glycine ligase
   Glycine + ATP + 5-Phospho-beta-D-ribosylamine => H+ + Phosphate + ADP + N1-(5-Phospho-D-ribosyl)glycinamide  (graphocephala)

554. pyruvate dehydrogenase
   NAD+ + CoA + Pyruvate => CO2 + NADH + Acetyl-CoA  (graphocephala)

555. acetyl-CoA C-acetyltransferase
   2 Acetyl-CoA <=> CoA + Acetoacetyl-CoA  (graphocephala)

556. hydroxymethylglutaryl-coa synthase
   H2O + Acetyl-CoA + Acetoacetyl-CoA <=> H+ + CoA + Hydroxymethylglutaryl-CoA  (graphocephala)

557. Hydroxymethylglutaryl CoA reductase (ir)
   2 H+ + 2 NADPH + Hydroxymethylglutaryl-CoA => 2 NADP+ + CoA + R-Mevalonate  (graphocephala)

558. mevalonate kinase (atp)
   ATP + R-Mevalonate => H+ + ADP + R-5-Phosphomevalonate  (graphocephala)

559. Phosphomevalonate kinase
   ATP + R-5-Phosphomevalonate <=> ADP + R-5-Diphosphomevalonate  (graphocephala)

560. diphosphomevalonate decarboxylase
   ATP + R-5-Diphosphomevalonate => CO2 + Phosphate + ADP + Isopentenyl diphosphate  (graphocephala)

561. geranyl pyrophosphate synthase
   Isopentenyl diphosphate + Dimethylallyl diphosphate => Diphosphate + Geranyl diphosphate  (graphocephala)

562. farnesyl pyrophosphate synthase
   Isopentenyl diphosphate + Geranyl diphosphate => Diphosphate + Farnesyl diphosphate  (graphocephala)

563. isopentenyl-diphosphate D-isomerase
   Isopentenyl diphosphate <=> Dimethylallyl diphosphate  (graphocephala)

564. phosphoenolpyruvate synthase
   H2O + ATP + Pyruvate => 2 H+ + Phosphate + Phosphoenolpyruvate + AMP  (graphocephala)

565. pyruvate kinase 3
   H+ + Phosphoenolpyruvate + GDP <=> GTP + Pyruvate  (graphocephala)

566. DGTP:pyruvate 2-O-phosphotransferase
   H+ + Phosphoenolpyruvate + dGDP <=> dGTP + Pyruvate  (graphocephala)

567. Nucleoside triphosphate pyrophosphorylase (dgtp)
   H2O + dGTP => H+ + Diphosphate + dGMP  (graphocephala)

568. Deoxyguanylate kinase (dGMP:ATP)
   ATP + dGMP => ADP + dGDP  (graphocephala)

569. Nucleoside-diphosphate kinase (ATP:dGDP)
   ATP + dGDP => dGTP + ADP  (graphocephala)

570. DATP:pyruvate 2-O-phosphotransferase
   H+ + Phosphoenolpyruvate + dADP <=> dATP + Pyruvate  (graphocephala)

571. Aspartate 1-decarboxylase
   H+ + L-Aspartate => CO2 + beta-Alanine  (graphocephala)

572. Aspartate carbamoyltransferase
   L-Aspartate + Carbamoyl phosphate => H+ + Phosphate + N-Carbamoyl-L-aspartate  (graphocephala)

573. dihydroorotase
   H+ + N-Carbamoyl-L-aspartate <=> H2O + (S)-Dihydroorotate  (graphocephala)

574. dihydoorotic acid dehydrogenase (quinone9)
   Ubiquinone-9 + (S)-Dihydroorotate => Ubiquinol-9 + Orotate  (graphocephala)

575. Orotate phosphoribosyltransferase
   5-Phospho-alpha-D-ribose 1-diphosphate + Orotate <=> Diphosphate + Orotidine 5-phosphate  (graphocephala)

576. orotidine-5'-phosphate decarboxylase
   H+ + Orotidine 5-phosphate => CO2 + UMP  (graphocephala)

577. UMP kinase
   ATP + UMP <=> ADP + UDP  (graphocephala)

578. carbamoyl-phosphate synthase (glutamine-hydrolysing)
   H2O + L-Glutamine + Bicarbonate + 2 ATP => 2 H+ + Phosphate + L-Glutamate + 2 ADP + Carbamoyl phosphate  (graphocephala)

579. 5-phosphoribosylamine:diphosphate phospho-alpha-D-ribosyltransferase (glutamate-amidating)
   H2O + L-Glutamine + 5-Phospho-alpha-D-ribose 1-diphosphate => L-Glutamate + Diphosphate + 5-Phospho-beta-D-ribosylamine  (graphocephala)

580. CTP synthase (glutamine)
   H2O + L-Glutamine + UTP + ATP => 2 H+ + Phosphate + L-Glutamate + CTP + ADP  (graphocephala)

581. Nucleoside-diphosphate kinase (ATP:CDP)
   ATP + CDP <=> CTP + ADP  (graphocephala)

582. Ornithine Decarboxylase
   H+ + Ornithine => CO2 + Putrescine  (graphocephala)

583. ISC Cysteine desulfuration
   L-Cysteine + IscS sulfur acceptor protein => L-Alanine + IscS with bound sulfur  (graphocephala)

584. ISC [2Fe-2S] Synthesis
   2 Fe2+ + FADH2 + 2 IscS with bound sulfur + IscU scaffold protein => 6 H+ + FAD + 2 IscS sulfur acceptor protein + IscU with bound [2Fe-2S] cluster  (graphocephala)

585. ISC [2Fe-2S] Synthesis II
   2 Fe2+ + FADH2 + 2 IscS with bound sulfur + IscU with bound [2Fe-2S] cluster => 6 H+ + FAD + 2 IscS sulfur acceptor protein + IscU with two bound [2Fe-2S] clusters  (graphocephala)

586. ISC [4Fe-4S] Reduction
   2 H+ + FADH2 + IscU with two bound [2Fe-2S] clusters => FAD + IscU with bound [4Fe-4S] cluster  (graphocephala)

587. ISC [4Fe-4S] Transfer
   4 H+ + IscU with bound [4Fe-4S] cluster => IscU scaffold protein + [4Fe-4S] iron-sulfur cluster  (graphocephala)

588. ISC [2Fe-2S] regeneration
   IscS with bound sulfur + IscU scaffold protein + [2Fe-1S] desulfurated iron-sulfur cluster => 4 H+ + IscS sulfur acceptor protein + IscU with bound [2Fe-2S] cluster  (graphocephala)

589. ISC [2Fe-2S] Transfer
   4 H+ + IscU with bound [2Fe-2S] cluster => IscU scaffold protein + [2Fe-2S] iron-sulfur cluster  (graphocephala)

590. Pyridoxamine:oxygen oxidoreductase (deaminating)
   O2 + H2O + Pyridoxamine <=> Ammonium + Hydrogen peroxide + Pyridoxal  (graphocephala)

591. Pyridoxine:oxygen oxidoreductase (deaminating)
   O2 + Pyridoxine <=> Hydrogen peroxide + Pyridoxal  (graphocephala)

592. pyridoxal kinase
   ATP + Pyridoxal => H+ + ADP + Pyridoxal 5-phosphate  (graphocephala)

593. ATP:pyridoxal 5'-phosphotransferase
   ATP + Pyridoxamine => H+ + ADP + Pyridoxamine 5-phosphate  (graphocephala)

594. pyridoxamine 5'-phosphate oxidase
   O2 + H2O + Pyridoxamine 5-phosphate => Ammonium + Pyridoxal 5-phosphate + Hydrogen peroxide  (graphocephala)

595. ATP:pyridoxine 5'-phosphotransferase
   ATP + Pyridoxine => H+ + ADP + Pyridoxine 5-phosphate  (graphocephala)

596. pyridoxine 5'-phosphate oxidase
   O2 + Pyridoxine 5-phosphate => Pyridoxal 5-phosphate + Hydrogen peroxide  (graphocephala)

597. GTP cyclohydrolase I
   H2O + GTP => H+ + Formate + 2-Amino-4-hydroxy-6-(erythro-1,2,3-trihydroxypropyl)dihydropteridine triphosphate  (graphocephala)

598. Alkaline phosphatase Dihydroneopterin
   3 H2O + 2-Amino-4-hydroxy-6-(erythro-1,2,3-trihydroxypropyl)dihydropteridine triphosphate <=> 2 H+ + 3 Phosphate + Dihydroneopterin  (graphocephala)

599. 6-pyruvoyltetrahydropterin synthase
   2-Amino-4-hydroxy-6-(erythro-1,2,3-trihydroxypropyl)dihydropteridine triphosphate => Inorganic triphosphate + 6-Pyruvoyltetrahydropterin  (graphocephala)

600. sepiapterin reductase
   2 H+ + 2 NADPH + 6-Pyruvoyltetrahydropterin => 2 NADP+ + Tetrahydrobiopterin  (graphocephala)

601. L-Phenylalanine,tetrahydrobiopterin:oxygen oxidoreductase (4-hydroxylating)
   O2 + L-Phenylalanine + Tetrahydrobiopterin => H2O + L-Tyrosine + 6,7-Dihydrobiopterin  (graphocephala)

602. 5,6,7,8-tetrahydrobiopterin:NAD+ oxidoreductase
   NAD+ + Tetrahydrobiopterin => H+ + 6,7-Dihydrobiopterin + NADH  (graphocephala)

603. 5,6,7,8-tetrahydrobiopterin:NADP+ oxidoreductase
   NADP+ + Tetrahydrobiopterin => H+ + 6,7-Dihydrobiopterin + NADPH  (graphocephala)

604. pantothenate kinase
   (R)-Pantothenate + ATP => H+ + ADP + D-4-Phosphopantothenate  (graphocephala)

605. riboflavin kinase
   Riboflavin + ATP => H+ + ADP + FMN  (graphocephala)

606. FMN adenylyltransferase
   H+ + ATP + FMN => FAD + Diphosphate  (graphocephala)

607. FMN reductase
   H+ + NADPH + FMN => NADP+ + Reduced FMN  (graphocephala)

608. nicotinamide ribonucleotide phosphohydrolase
   H2O + Nicotinamide D-ribonucleotide => Phosphate + N-Ribosylnicotinamide  (graphocephala)

609. nicotinamide-nucleotide adenylyltransferase
   H+ + ATP + Nicotinamide D-ribonucleotide <=> NAD+ + Diphosphate  (graphocephala)

610. NAD kinase
   NAD+ + ATP => H+ + ADP + NADP+  (graphocephala)

611. NADPH:NAD+ oxidoreductase
   NAD+ + NADPH <=> NADP+ + NADH  (graphocephala)

612. FAD reductase
   H+ + FAD + NADPH <=> FADH2 + NADP+  (graphocephala)

613. FAD reductase
   H+ + FAD + NADH => FADH2 + NAD+  (graphocephala)

614. Fe(III) reduction
   FADH2 + 2 Fe3+ => 2 H+ + 2 Fe2+ + FAD  (graphocephala)

615. flavin reductase (NAD)
   H+ + Riboflavin + NADH => NAD+ + Reduced riboflavin  (graphocephala)

616. flavin reductase
   H+ + Riboflavin + NADPH => NADP+ + Reduced riboflavin  (graphocephala)

617. Glucokinase/hexokinase
   ATP + D-Glucose => H+ + ADP + D-Glucose 6-phosphate  (graphocephala)

618. phosphoglucomutase
   D-Glucose 6-phosphate <=> D-Glucose 1-phosphate  (graphocephala)

619. glucose-6-phosphate isomerase
   D-Glucose 6-phosphate <=> D-Fructose 6-phosphate  (graphocephala)

620. phosphofructokinase
   D-Fructose 6-phosphate + ATP => H+ + ADP + D-Fructose 1,6-bisphosphate  (graphocephala)

621. fructose-bisphosphatase
   H2O + D-Fructose 1,6-bisphosphate => Phosphate + D-Fructose 6-phosphate  (graphocephala)

622. transaldolase
   Glyceraldehyde 3-phosphate + Sedoheptulose 7-phosphate <=> D-Fructose 6-phosphate + D-Erythrose 4-phosphate  (graphocephala)

623. transketolase
   D-Xylulose 5-phosphate + D-Erythrose 4-phosphate <=> D-Fructose 6-phosphate + Glyceraldehyde 3-phosphate  (graphocephala)

624. fructose-bisphosphate aldolase
   D-Fructose 1,6-bisphosphate <=> Dihydroxyacetone phosphate + Glyceraldehyde 3-phosphate  (graphocephala)

625. triose-phosphate isomerase
   Dihydroxyacetone phosphate <=> Glyceraldehyde 3-phosphate  (graphocephala)

626. glyceraldehyde-3-phosphate dehydrogenase
   Phosphate + NAD+ + Glyceraldehyde 3-phosphate <=> H+ + 3-Phospho-D-glyceroyl phosphate + NADH  (graphocephala)

627. phosphoglycerate kinase
   ADP + 3-Phospho-D-glyceroyl phosphate <=> ATP + 3-Phospho-D-glycerate  (graphocephala)

628. phosphoglycerate dehydrogenase
   NAD+ + 3-Phospho-D-glycerate => H+ + 3-Phosphohydroxypyruvate + NADH  (graphocephala)

629. phosphoglycerate mutase
   3-Phospho-D-glycerate <=> D-Glycerate 2-phosphate  (graphocephala)

630. transketolase
   D-Xylulose 5-phosphate + alpha-D-Ribose 5-phosphate <=> Glyceraldehyde 3-phosphate + Sedoheptulose 7-phosphate  (graphocephala)

631. glucose-6-phosphate-1-dehydrogenase
   NADP+ + D-Glucose 6-phosphate => H+ + NADPH + 6-phospho-D-glucono-1,5-lactone  (graphocephala)

632. 6-phosphogluconolactonase
   H2O + 6-phospho-D-glucono-1,5-lactone => H+ + 6-Phospho-D-gluconate  (graphocephala)

633. phosphogluconate dehydrogenase
   NADP+ + 6-Phospho-D-gluconate => CO2 + NADPH + D-Ribulose 5-phosphate  (graphocephala)

634. ribulose 5-phosphate 3-epimerase
   D-Ribulose 5-phosphate <=> D-Xylulose 5-phosphate  (graphocephala)

635. ribose-5-phosphate isomerase
   D-Ribulose 5-phosphate <=> alpha-D-Ribose 5-phosphate  (graphocephala)

636. ribose-phosphate diphosphokinase
   ATP + alpha-D-Ribose 5-phosphate => H+ + AMP + 5-Phospho-alpha-D-ribose 1-diphosphate  (graphocephala)

637. Nicotinate phosphoribosyltransferase
   H2O + ATP + Nicotinate + 5-Phospho-alpha-D-ribose 1-diphosphate <=> Phosphate + ADP + Diphosphate + Nicotinate D-ribonucleotide  (graphocephala)

638. nicotinate D-ribonucleotide phosphohydrolase
   H2O + Nicotinate D-ribonucleotide => Phosphate + Nicotinate D-ribonucleoside  (graphocephala)

639. ATP:nicotinamide-nucleotide adenylyltransferase
   H+ + Nicotinate D-ribonucleotide + ATP <=> Diphosphate + Deamino-NAD+  (graphocephala)

640. deamido-NAD+:ammonia ligase (AMP-forming)/NAD synthase (nh3)
   Ammonium + ATP + Deamino-NAD+ => NAD+ + AMP + Diphosphate  (graphocephala)

641. adenine phosphoribosyltransferase
   Adenine + 5-Phospho-alpha-D-ribose 1-diphosphate => AMP + Diphosphate  (graphocephala)

642. phosphopentomutase
   alpha-D-Ribose 1-phosphate <=> alpha-D-Ribose 5-phosphate  (graphocephala)

643. Acetyl-CoA synthetase
   CoA + Acetate + ATP => AMP + Diphosphate + Acetyl-CoA  (graphocephala)

644. succinate dehydrogenase (irreversible)
   Succinate + Ubiquinone-9 => Fumarate + Ubiquinol-9  (graphocephala)

645. NADH dehydrogenase (ubiquinone-9 ) Complex I
   H+ + NADH + Ubiquinone-9 => NAD+ + Ubiquinol-9  (graphocephala)

646. inorganic diphosphatase
   H2O + Diphosphate => H+ + 2 Phosphate  (graphocephala)

647. ATP:AMP phosphotransferase
   AMP + ATP => 2 ADP  (graphocephala)

648. ATP:dAMP phosphotransferase
   ATP + dAMP <=> ADP + dADP  (graphocephala)

649. Nucleoside-diphosphate kinase (ATP:dADP)
   ATP + dADP => dATP + ADP  (graphocephala)

650. Nucleoside-diphosphate kinase (ATP:GDP)
   ATP + GDP => GTP + ADP  (graphocephala)

651. Adenosine monophosphate deaminase
   H+ + H2O + AMP => Ammonium + IMP  (graphocephala)

652. Nucleoside diphosphatase GDP
   H2O + GDP => H+ + Phosphate + GMP  (graphocephala)

653. Cytidylate kinase (CMP)
   ATP + CMP => ADP + CDP  (graphocephala)

654. Ribonucleoside-diphosphate reductase (CDP)
   H2O + Oxidized thioredoxin + dCDP <=> Reduced thioredoxin + CDP  (graphocephala)

655. Ribonucleoside-diphosphate reductase (GDP)
   GDP + Reduced thioredoxin => H2O + dGDP + Oxidized thioredoxin  (graphocephala)

656. Ribonucleoside-diphosphate reductase (UDP)
   H2O + Oxidized thioredoxin + dUDP <=> Reduced thioredoxin + UDP  (graphocephala)

657. Ribonucleoside-diphosphate reductase (ADP)
   ADP + Reduced thioredoxin => H2O + dADP + Oxidized thioredoxin  (graphocephala)

658. Thioredoxin reductase (NADPH)
   H+ + NADPH + Oxidized thioredoxin => NADP+ + Reduced thioredoxin  (graphocephala)

659. Cytidylate kinase (dCMP)
   ATP + dCMP => ADP + dCDP  (graphocephala)

660. Nucleoside-diphosphate kinase (ATP:dCDP)
   ATP + dCDP => dCTP + ADP  (graphocephala)

661. Nucleoside-diphosphate kinase (ATP:UDP)
   ATP + UDP => UTP + ADP  (graphocephala)

662. CTP synthase NH3
   Ammonium + UTP + ATP => 2 H+ + Phosphate + CTP + ADP  (graphocephala)

663. dCMP aminohydrolase
   H+ + H2O + dCMP => Ammonium + dUMP  (graphocephala)

664. Uridylate kinase (dUMP)
   ATP + dUMP <=> ADP + dUDP  (graphocephala)

665. Nucleoside-diphosphate kinase (ATP:dUDP)
   ATP + dUDP <=> ADP + dUTP  (graphocephala)

666. dUTP nucleotidohydrolase
   H2O + dUTP <=> H+ + Diphosphate + dUMP  (graphocephala)

667. Nucleoside diphosphatase UDP
   H2O + UDP => H+ + Phosphate + UMP  (graphocephala)

668. Nucleoside triphosphate pyrophosphorylase (gtp)
   H2O + GTP => H+ + Diphosphate + GMP  (graphocephala)

669. catalase
   2 Hydrogen peroxide <=> O2 + 2 H2O  (graphocephala)

670. HCO3 equilibration reaction
   H2O + CO2 <=> H+ + Bicarbonate  (graphocephala)

671. Proline dehydrogenase
   L-Proline + FAD => H+ + FADH2 + 1-Pyrroline-5-carboxylate  (graphocephala)

672. 1-pyrroline-5-carboxylate dehydrogenase
   2 H2O + NAD+ + 1-Pyrroline-5-carboxylate => H+ + L-Glutamate + NADH  (graphocephala)

673. pyrroline-5-carboxylate reductase (nadh)
   2 H+ + 1-Pyrroline-5-carboxylate + NADH <=> L-Proline + NAD+  (graphocephala)